SLC1A2 (Homo sapiens): relations recorded in Recon X
The pairs below are inferred automatically from reactions and complexes. Any citations are for those, not for the pair itself.

SLC1A2 catalyses a step that follows the step catalysed by ATP1A1 [PMID 2430951, 2477373, 2559024, 2838329, 7521911, 7791878 and 18 more]; ATP1A2 [PMID 2430951, 2477373, 2559024, 2838329, 7521911, 7791878 and 18 more]; ATP1A3 [PMID 2430951, 2477373, 2559024, 2838329, 7521911, 7791878 and 18 more]; ATP1A4 [PMID 2430951, 2477373, 2559024, 2838329, 7521911, 7791878 and 18 more]; ATP1B1 [PMID 2430951, 2477373, 2559024, 2838329, 7521911, 7791878 and 18 more]; ATP1B2 [PMID 2430951, 2477373, 2559024, 2838329, 7521911, 7791878 and 18 more]; ATP1B3 [PMID 2430951, 2477373, 2559024, 2838329, 7521911, 7791878 and 18 more]; ATP1B4 [PMID 8833915, 9159180, 10456317, 14530974]; ATP4A [PMID 1656976, 2160952, 7521911, 7791878, 7859077, 7900835 and 6 more]; ATP4B [PMID 1656976, 2160952, 7521911, 7791878, 7859077, 7900835 and 6 more]; CFAP410 [PMID 1968061, 14530974]; GGH [PMID 2867095, 9614206, 11375437, 14530974]; MARK1 [PMID 1968061, 14530974]; PFKL [PMID 1968061, 14530974]; PFKM [PMID 1968061, 14530974]; PFKP [PMID 1968061, 14530974]; SLC12A1 [PMID 7521911, 7629105, 7791878, 7859077, 8640224, 9108121 and 7 more]; SLC12A4 [PMID 8663127, 10187864, 10347194, 10600773, 12657561, 12739168 and 2 more]; SLC12A5 [PMID 8663127, 10187864, 10347194, 10600773, 12657561, 12739168 and 2 more]; SLC12A6 [PMID 8663127, 10187864, 10347194, 10600773, 12657561, 12739168 and 2 more]; SLC12A7 [PMID 8663127, 10187864, 10347194, 10600773, 12657561, 12739168 and 2 more]; SLC13A1 [PMID 10811962, 11161786, 14530974]; SLC13A2 [PMID 8946005, 8967342, 12177002, 12445824, 14530974]; SLC13A3 [PMID 10099705, 10794676, 14530974]; SLC13A4 [PMID 10535998, 14530974, 15607730].
SLC1A2 catalyses a step that follows the step catalysed by SLC13A5 [PMID 8946005, 8967342, 12177002, 12445824, 14530974]; SLC17A1 [PMID 8815811, 12750889, 12759754, 12811560, 14530974]; SLC17A2 [PMID 8815811, 12750889, 12759754, 12811560, 14530974]; SLC17A3 [PMID 8815811, 12750889, 12759754, 12811560, 14530974]; SLC17A4 [PMID 8815811, 12750889, 12759754, 12811560, 14530974]; SLC17A6 [PMID 11432869, 12811560, 14530974, 15383652]; SLC17A7 [PMID 11242046, 11432869, 12519779, 12811560, 14530974, 14730707 and 6 more]; SLC17A8 [PMID 11432869, 12811560, 14530974, 15383652]; SLC20A1 [PMID 8815811, 12750889, 12759754, 12811560, 14530974]; SLC23A1 [PMID 10471399, 10556483, 10556521, 10631088, 14530974, 15705056]; SLC24A2 [PMID 7521911, 9478004, 10484410, 10662833, 11294880, 12379639 and 2 more]; SLC24A3 [PMID 7521911, 9478004, 10484410, 10662833, 11294880, 12379639 and 2 more]; SLC27A2 [PMID 10479480, 12856180, 14530974, 15522816]; SLC27A3 [PMID 9878842, 12856180, 14530974, 15522816]; SLC27A4 [PMID 9878842, 12856180, 14530974, 15522816]; SLC27A5 [PMID 10479480, 12856180, 14530974, 15522816]; SLC34A2 [PMID 8815811, 12750889, 12759754, 12811560, 14530974]; SLC34A3 [PMID 8815811, 12750889, 12759754, 12811560, 14530974]; SLC38A3 [PMID 10823827, 12845534, 14530974, 18195088]; SLC38A5 [PMID 10823827, 12845534, 14530974, 18195088]; SLC3A2 [PMID 7358676, 7521911, 11242046, 11417227, 14530974, 14730707 and 4 more]; SLC4A10 [PMID 14530974, 14722772]; SLC4A7 [PMID 7521911, 7791878, 7859077, 9108121, 9235899, 9651366 and 14 more]; SLC4A8 [PMID 14530974, 14722772]; SLC5A1 [PMID 1372904, 2490366, 7537337, 7789985, 8063771, 8559252 and 9 more].
SLC1A2 catalyses a step that follows the step catalysed by SLC5A10 [PMID 1372904, 1415574, 7537337, 7789985, 8282810, 11133510 and 4 more]; SLC5A11 [PMID 1372904, 7537337, 7789985, 12039040, 12133831, 12748858 and 2 more]; SLC5A12 [PMID 1372904, 1415574, 7537337, 7789985, 8282810, 11133510 and 4 more]; SLC5A2 [PMID 1372904, 1415574, 7537337, 7789985, 8282810, 11133510 and 4 more]; SLC5A3 [PMID 1372904, 1415574, 2490366, 7537337, 7789985, 8063771 and 15 more]; SLC5A5 [PMID 1372904, 2490366, 7537337, 7789985, 8063771, 8559252 and 9 more]; SLC5A7 [PMID 11027560, 11068039, 12675135, 14530974]; SLC5A9 [PMID 1372904, 1415574, 7537337, 7789985, 8282810, 11133510 and 5 more]; SLC6A1 [PMID 12719981, 14530974]; SLC6A11 [PMID 12719981, 14530974]; SLC6A12 [PMID 12719981, 14530974]; SLC6A13 [PMID 12719981, 14530974]; SLC6A2 [PMID 12719981, 14530974]; SLC6A3 [PMID 12719981, 14530974]; SLC6A4 [PMID 12719981, 14530974]; SLC6A5 [PMID 12719981, 14530974]; SLC6A6 [PMID 12719981, 14530974]; SLC6A7 [PMID 12719981, 14530974]; SLC6A8 [PMID 12719981, 14530974]; SLC7A11 [PMID 7358676, 7521911, 11242046, 11417227, 14530974, 14730707 and 4 more]; SLC8A2 [PMID 2484986, 7521911, 12406570, 14530974]; SLC9A1 [PMID 2536298, 2581505, 7631746, 7759094, 8199403, 8595899 and 4 more]; SLC9A2 [PMID 2536298, 2581505, 7631746, 7759094, 8199403, 8595899 and 4 more]; SLC9A3 [PMID 2536298, 2581505, 7631746, 7759094, 8199403, 8595899 and 4 more]; SLC9A4 [PMID 2536298, 2581505, 7631746, 7759094, 8199403, 8595899 and 4 more].
SLC1A2 catalyses a step that follows the step catalysed by SLC9A7 [PMID 11279194, 14530974, 15522866]; SLC9A8 [PMID 11279194, 14530974, 15522866].
SLC1A2 catalyses a step that precedes the step catalysed by ADSS2 [PMID 1592113, 2004783, 14530974]; ASNS [PMID 2564390, 2886907, 14530974]; ATP1A1 [PMID 2430951, 2477373, 2559024, 2838329, 7521911, 7791878 and 18 more]; ATP1A2 [PMID 2430951, 2477373, 2559024, 2838329, 7521911, 7791878 and 18 more]; ATP1A3 [PMID 2430951, 2477373, 2559024, 2838329, 7521911, 7791878 and 18 more]; ATP1A4 [PMID 2430951, 2477373, 2559024, 2838329, 7521911, 7791878 and 18 more]; ATP1B1 [PMID 2430951, 2477373, 2559024, 2838329, 7521911, 7791878 and 18 more]; ATP1B2 [PMID 2430951, 2477373, 2559024, 2838329, 7521911, 7791878 and 18 more]; ATP1B3 [PMID 2430951, 2477373, 2559024, 2838329, 7521911, 7791878 and 18 more]; ATP1B4 [PMID 8833915, 9159180, 10456317, 14530974]; ATP4A [PMID 1656976, 2160952, 7521911, 7791878, 7859077, 7900835 and 6 more]; ATP4B [PMID 1656976, 2160952, 7521911, 7791878, 7859077, 7900835 and 6 more]; BCAT1 [PMID 6933702, 9165094, 14530974]; CAD [PMID 19472, 2565865, 8619816, 14530974]; FPGS [PMID 1409616, 7521911, 8662720, 10777604, 11242046, 14530974 and 3 more]; GAD1 [PMID 1924293, 7521911, 8088791, 10673368, 11242046, 14530974 and 6 more]; GAD2 [PMID 1924293, 7521911, 8088791, 10673368, 11242046, 14530974 and 6 more]; GCLC [PMID 7521911, 7826375, 9675072, 10515893, 10733484, 11242046 and 6 more]; GCLM [PMID 7521911, 7826375, 9675072, 10515893, 10733484, 11242046 and 6 more]; GLUL [PMID 7521911, 8551033, 9359847, 11242046, 14530974, 14730707 and 5 more]; GOT1 [PMID 2225456, 3346220, 6930651, 7113743, 7460273, 7521911 and 3 more]; GPT [PMID 1931970, 7521911, 9119391, 11242046, 11863375, 14530974 and 3 more]; GPT2 [PMID 7521911, 11863375, 14530974]; HIBCH [PMID 1968061, 14530974]; KYAT1 [PMID 8908429, 10559215, 10756023, 14530974].
SLC1A2 catalyses a step that precedes the step catalysed by LGSN [PMID 14530974]; NME1 [PMID 1968061, 3511062, 14530974]; NME1-NME2 [PMID 1968061, 3511062, 14530974]; NME2 [PMID 1968061, 3511062, 14530974]; NME3 [PMID 1968061, 3511062, 14530974]; NME4 [PMID 1968061, 3511062, 14530974]; NME5 [PMID 1968061, 3511062, 14530974]; NME6 [PMID 1968061, 3511062, 14530974]; NME7 [PMID 1968061, 3511062, 14530974]; PAICS [PMID 2253271, 14530974]; PKLR [PMID 1968061, 3511062, 14530974]; PKM [PMID 1968061, 3511062, 14530974]; PSAT1 [PMID 7521911, 11242046, 12633500, 14530974, 14730707, 16116111 and 1 more]; SLC12A1 [PMID 7521911, 7629105, 7791878, 7859077, 8640224, 9108121 and 9 more]; SLC12A4 [PMID 8663127, 10187864, 10347194, 10600773, 12657561, 12739168 and 2 more]; SLC12A5 [PMID 8663127, 10187864, 10347194, 10600773, 12657561, 12739168 and 2 more]; SLC12A6 [PMID 8663127, 10187864, 10347194, 10600773, 12657561, 12739168 and 2 more]; SLC12A7 [PMID 8663127, 10187864, 10347194, 10600773, 12657561, 12739168 and 2 more]; SLC13A1 [PMID 10811962, 11161786, 14530974]; SLC13A2 [PMID 8946005, 8967342, 12177002, 12445824, 14530974]; SLC13A3 [PMID 10099705, 10794676, 14530974]; SLC13A4 [PMID 10535998, 14530974, 15607730]; SLC13A5 [PMID 8946005, 8967342, 12177002, 12445824, 14530974]; SLC17A1 [PMID 8815811, 12750889, 12759754, 12811560, 14530974]; SLC17A2 [PMID 8815811, 12750889, 12759754, 12811560, 14530974].
SLC1A2 catalyses a step that precedes the step catalysed by SLC17A3 [PMID 7521911, 7791878, 7859077, 8815811, 9108121, 11242046 and 7 more]; SLC17A4 [PMID 8815811, 12750889, 12759754, 12811560, 14530974]; SLC17A6 [PMID 7521911, 8632143, 11242046, 11432869, 11698620, 12151341 and 6 more]; SLC17A7 [PMID 7521911, 8632143, 11001057, 11242046, 11432869, 11698620 and 8 more]; SLC17A8 [PMID 7521911, 8632143, 11242046, 11432869, 11698620, 12151341 and 7 more]; SLC20A1 [PMID 8815811, 12750889, 12759754, 12811560, 14530974]; SLC23A1 [PMID 10471399, 10556483, 10556521, 10631088, 14530974, 15705056]; SLC24A2 [PMID 7521911, 9478004, 10484410, 10662833, 11294880, 12379639 and 2 more]; SLC24A3 [PMID 7521911, 9478004, 10484410, 10662833, 11294880, 12379639 and 2 more]; SLC25A12 [PMID 10369257, 10642534, 11242046, 11566871, 12602510, 14530974 and 8 more]; SLC25A13 [PMID 10369257, 10642534, 11242046, 11566871, 12602510, 14530974 and 8 more]; SLC25A18 [PMID 11242046, 11897791, 14530974, 14598172, 14730707, 15592994 and 3 more]; SLC25A22 [PMID 11242046, 11897791, 14530974, 14598172, 14730707, 15592994 and 3 more]; SLC27A2 [PMID 10479480, 12856180, 14530974, 15522816]; SLC27A3 [PMID 9878842, 12856180, 14530974, 15522816]; SLC27A4 [PMID 9878842, 12856180, 14530974, 15522816]; SLC27A5 [PMID 10479480, 12856180, 14530974, 15522816]; SLC34A2 [PMID 8815811, 12750889, 12759754, 12811560, 14530974]; SLC34A3 [PMID 8815811, 12750889, 12759754, 12811560, 14530974]; SLC38A3 [PMID 10823827, 12845534, 14530974, 18195088]; SLC38A5 [PMID 10823827, 12845534, 14530974, 18195088]; SLC3A2 [PMID 7358676, 7521911, 11242046, 11417227, 14530974, 14730707 and 4 more]; SLC4A10 [PMID 14530974, 14722772]; SLC4A7 [PMID 7521911, 7791878, 7859077, 9108121, 9235899, 9651366 and 14 more]; SLC4A8 [PMID 14530974, 14722772].
SLC1A2 catalyses a step that precedes the step catalysed by SLC5A1 [PMID 1372904, 2490366, 7537337, 7789985, 8063771, 8559252 and 9 more]; SLC5A10 [PMID 1372904, 1415574, 7537337, 7789985, 8282810, 11133510 and 4 more]; SLC5A11 [PMID 1372904, 7537337, 7789985, 12039040, 12133831, 12748858 and 2 more]; SLC5A12 [PMID 1372904, 1415574, 7537337, 7789985, 8282810, 11133510 and 4 more]; SLC5A2 [PMID 1372904, 1415574, 7537337, 7789985, 8282810, 11133510 and 4 more]; SLC5A3 [PMID 1372904, 1415574, 2490366, 7537337, 7789985, 8063771 and 15 more]; SLC5A5 [PMID 1372904, 2490366, 7537337, 7789985, 8063771, 8559252 and 9 more]; SLC5A7 [PMID 11027560, 11068039, 12675135, 14530974]; SLC5A9 [PMID 1372904, 1415574, 7537337, 7789985, 8282810, 11133510 and 5 more]; SLC6A1 [PMID 12719981, 14530974]; SLC6A11 [PMID 12719981, 14530974]; SLC6A12 [PMID 12719981, 14530974]; SLC6A13 [PMID 12719981, 14530974]; SLC6A2 [PMID 12719981, 14530974]; SLC6A3 [PMID 12719981, 14530974]; SLC6A4 [PMID 12719981, 14530974]; SLC6A5 [PMID 12719981, 14530974]; SLC6A6 [PMID 8010975, 12719981, 14530974]; SLC6A7 [PMID 12719981, 14530974]; SLC6A8 [PMID 12719981, 14530974]; SLC7A11 [PMID 7358676, 7521911, 11242046, 11417227, 14530974, 14730707 and 4 more]; SLC8A2 [PMID 2484986, 7521911, 12406570, 14530974]; SLC9A1 [PMID 2536298, 2581505, 7631746, 7759094, 8199403, 8595899 and 4 more]; SLC9A2 [PMID 2536298, 2581505, 7631746, 7759094, 8199403, 8595899 and 4 more]; SLC9A3 [PMID 2536298, 2581505, 7631746, 7759094, 8199403, 8595899 and 4 more].
SLC1A2 catalyses a step that precedes the step catalysed by SLC9A4 [PMID 2536298, 2581505, 7631746, 7759094, 8199403, 8595899 and 4 more]; SLC9A7 [PMID 7521911, 7791878, 7859077, 9108121, 11242046, 11279194 and 5 more]; SLC9A8 [PMID 7521911, 7791878, 7859077, 9108121, 11242046, 11279194 and 4 more].
SLC1A2 controls transport of the chemical D-aspartate(1-) [PMID 14530974]; L-aspartate(1-) [PMID 7521911, 7791878, 7859077, 9108121, 14530974, 16116111]; L-glutamate(1-) [PMID 7521911, 7791878, 7859077, 9108121, 11242046, 14530974 and 3 more]; Sodium [PMID 14530974]; potassium(1+) [PMID 7521911, 7791878, 7859077, 9108121, 11242046, 14530974 and 2 more].